MNXR197618: (N-acetylgalactosaminyl)2-(glucosaminyl)N-acetylgalactosaminyl-(N-acetylgalactosaminyl)2- N,N'-diacetylbacillosaminyl-diphospho-undecaprenol synthase

Reaction: UDP + (N-acetylgalactosaminyl)2-(glucosaminyl)N-acetylgalactosaminyl-(N-acetylgalactosaminyl)2- N,N'-diacetylbacillosaminyl-diphospho-di-trans,octa-cis-undecaprenol + H(+) = UDP-alpha-D-glucose + (N-acetylgalactosaminyl)5-N,N'-diacetylbacillosaminyl-diphospho-tri-trans,hepta-cis-undecaprenol
Mass and charge balanced.
Compounds:
- UDP (MNXM1102128; chebi:58223), C9H11N2O12P2, charge -3, SMILES O=C1C=CN([C@@H]2O[C@H](COP(=O)([O-])OP(=O)([O-])[O-])[C@@H](O)[C@H]2O)C(=O)N1
- (N-acetylgalactosaminyl)2-(glucosaminyl)N-acetylgalactosaminyl-(N-acetylgalactosaminyl)2- N,N'-diacetylbacillosaminyl-diphospho-di-trans,octa-cis-undecaprenol (MNXM1368561; seedM:cpd24255), C111H181N7O41P2, charge -2, SMILES CC(=O)N[C@H]1[C@@H](O[C@@H]2[C@@H](NC(C)=O)[C@@H](OP(=O)([O-])OP(=O)([O-])OC/C=C(/C)CC/C=C(/C)CC/C=C(/C)CC/C=C(/C)CC/C=C(/C)CC/C=C(/C)CC/C=C(/C)CC/C=C(\C)CC/C=C(\C)CC/C=C(\C)CCC=C(C)C)O[C@H](C)[C@H]2NC(C)=O)O[C@H](CO)[C@H](O[C@H]2O[C@H](CO)[C@@H](O[C@@H]3O[C@H](CO)[C@H](O[C@H]4O[C@H](CO)[C@H](O[C@@H]5O[C@H](CO)[C@H](O)[C@H](O)[C@H]5NC(C)=O)[C@H](O)[C@H]4NC(C)=O)[C@H](O[C@@H]4O[C@H](CO)[C@@H](O)[C@H](O)[C@H]4O)[C@H]3NC(C)=O)[C@H](O)[C@H]2NC(C)=O)[C@@H]1O
- H(+) (MNXM1; mnx:PROTON), H, charge 1, SMILES [H+]
- UDP-alpha-D-glucose (MNXM1364019; chebi:58885), C15H22N2O17P2, charge -2, SMILES O=C1C=CN([C@@H]2O[C@H](COP(=O)([O-])OP(=O)([O-])O[C@H]3O[C@H](CO)[C@@H](O)[C@H](O)[C@H]3O)[C@@H](O)[C@H]2O)C(=O)N1
- (N-acetylgalactosaminyl)5-N,N'-diacetylbacillosaminyl-diphospho-tri-trans,hepta-cis-undecaprenol (MNXM163985; metacycM:CPD-14258), C105H171N7O36P2, charge -2, SMILES CC(=O)N[C@H]1[C@H](O[C@@H]2[C@H](O)[C@@H](NC(C)=O)[C@@H](O[C@@H]3[C@H](O)[C@@H](NC(C)=O)[C@@H](O[C@@H]4[C@@H](NC(C)=O)[C@@H](OP(=O)([O-])OP(=O)([O-])OC/C=C(/C)CC/C=C(/C)CC/C=C(/C)CC/C=C(/C)CC/C=C(/C)CC/C=C(/C)CC/C=C(/C)CC/C=C(\C)CC/C=C(\C)CC/C=C(\C)CCC=C(C)C)O[C@H](C)[C@H]4NC(C)=O)O[C@@H]3CO)O[C@@H]2CO)O[C@H](CO)[C@H](O[C@H]2O[C@H](CO)[C@H](O[C@@H]3O[C@H](CO)[C@H](O)[C@H](O)[C@H]3NC(C)=O)[C@H](O)[C@H]2NC(C)=O)[C@@H]1O
EC numbers: 2.4.1.-; 2.4.1.293 (GalNAc5-diNAcBac-PP-undecaprenol beta-1,3-glucosyltransferase)

The same reaction in each source database:
- ModelSEED rxn23527 ((N-acetylgalactosaminyl)2-(glucosaminyl)N-acetylgalactosaminyl-(N-acetylgalactosaminyl)2- N,N'-diacetylbacillosaminyl-diphospho-undecaprenol synthase; RXN-13277.c): UDP-glucose + (N-acetylgalactosaminyl)5-N,N'-diacetylbacillosaminyl-diphospho-di-trans,octa-cis-undecaprenol = UDP + (N-acetylgalactosaminyl)2-(glucosaminyl)N-acetylgalactosaminyl-(N-acetylgalactosaminyl)2- N,N'-diacetylbacillosaminyl-diphospho-di-trans,octa-cis-undecaprenol
